dTDP-N-hydroxy-beta-L-evernosamine (cpd31333) in ModelSEED biochemistry

formula C18H29N3O14P2, charge -2, mass 575.1281; SMILES CO[C@H]1[C@H](C)O[C@H](OP(=O)([O-])OP(=O)([O-])OC[C@H]2O[C@@H](n3cc(C)c(=O)[nH]c3=O)C[C@@H]2O)C[C@]1(C)NO; InChIKey SNTNNQMUKUWPMM-JGQKHYKVSA-L

KEGG C20766; MetaCyc CPD-16426; ChEBI 77143

Formed in:
- NADPH + O2 + dTDP-beta-L-evernosamine => H2O + NADP + dTDP-N-hydroxy-beta-L-evernosamine (rxn40406, EC 1.14.13.187)
Consumed in:
- NADPH + O2 + H+ + dTDP-N-hydroxy-beta-L-evernosamine => 2 H2O + NADP + dTDP-2,3,6-trideoxy-3-C-methyl-4-O-methyl-3-nitroso-beta-L-arabino-hexopyranose (rxn40407)